ALK (Homo sapiens): relations recorded in Comparative Toxicogenomics Database
Pathway Commons computed the links between genes from records about chemicals. Many just mean that two genes share a chemical or a treatment in the cited papers.

ALK changes the state of CASP3 [PMID 20576349]; MAPK1; MAPK3; NUPR1 [PMID 21233844]; PTK2 [PMID 21859094].
ALK controls expression of MYCN [PMID 18724359, 18990089, 20719933, 22286764, 22439933, 23201355 and 3 more]; NUPR1 [PMID 21233844]; TRIB3 [PMID 21233844].
ALK has its state changed by EGF [PMID 1374684, 1381348, 2466336, 2833705, 7543144, 7624799 and 117 more]; HGF [PMID 1374684, 1381348, 2466336, 2833705, 7543144, 7624799 and 117 more].
ALK is affected by 2,2-(2-Chlorophenyl-4'-chlorophenyl)-1,1-dichloroethene [PMID 19422813]; 2,4-diaminopyridine; Aflatoxin B2 alpha [PMID 30157460]; Arsenic [PMID 25304211]; DDD [PMID 19422813, 28263720]; DDE [PMID 19422813, 28263720]; DDT [PMID 28263720]; N-acetyl-L-cysteine [PMID 19503098]; N-ethyl-N-nitrosourea [PMID 21948233, 22034911]; Vanadium [PMID 19000753]; aflatoxin B1 [PMID 30157460]; aldrin [PMID 19422813, 28263720]; alectinib [PMID 26144315]; all-trans-retinoic acid [PMID 20576349, 23724009]; alvespimycin [PMID 22912387]; amiodarone [PMID 19774075]; amphotericin B [PMID 28534445]; atrazine [PMID 22378314, 36841081]; benzo[a]pyrene [PMID 27901495]; benzo[e]pyrene [PMID 30157460]; bisphenol A [PMID 31601247]; ceritinib [PMID 26144315, 29458018, 35803438]; crizotinib [PMID 20979473, 21030459, 21502504, 21767331, 21812414, 21823617 and 11 more]; dieldrin [PMID 19422813, 28263720]; endrin [PMID 28263720].
ALK is affected by fonofos [PMID 22847954]; fulvestrant [PMID 31601247]; hexachlorocyclohexane [PMID 28263720]; hydrogen peroxide [PMID 19503098]; lorlatinib [PMID 26144315]; masoprocol [PMID 19503098]; methapyrilene [PMID 30157460]; parathion [PMID 22847954]; pyrimidine-2,4-diamine [PMID 20979473]; simvastatin [PMID 28263720]; tanespimycin [PMID 21030459, 21502504]; terbufos [PMID 22847954].